Reaction: neomethymycin (MNXM1364049) [side 1] + H(+) (MNXM1) [side 2] + ADP (MNXM40333) [side 2] + phosphate (MNXM9) [side 2] = neomethymycin (MNXM1364049) [side 2] + ATP (MNXM3) [side 2] + H2O (WATER) [side 2]
Mass and charge balanced. Transport between compartments.

The same reaction in each source database:
- ModelSEED: H2O [inside] + ATP [inside] + Neomethymycin [inside] = ADP [inside] + Phosphate [inside] + H+ [inside] + Neomethymycin [outside]

Names: xenobiotic-transporting ATPase; 3.6.3.44-RXN.ce.metaexp.CPD-13833_CPD-13833; ATP phosphohydrolase (steroid-exporting); ATP phosphohydrolase (xenobiotic-exporting); MDR protein; P-glycoprotein; PDR protein; multidrug-resistance protein; pleiotropic-drug-resistance protein; steroid-transporting ATPase
EC numbers: 3.6.3.44 (Transferred entry: 7.6.2.2)
Source identifiers: ModelSEED rxn18773
MetaNetX MNXR175076
